MNXR175703: R421-RXN.c

Reaction: adamantanone + NADH + H(+) + O2 = idramantone + NAD(+) + H2O
Mass and charge balanced.
Compounds:
- adamantanone (MNXM10588; chebi:40611), C10H14O, charge 0, SMILES O=C1C2CC3CC(C2)CC1C3
- NADH (MNXM10; chebi:57945), C21H27N7O14P2, charge -2, SMILES NC(=O)C1=CN([C@@H]2O[C@H](COP(=O)([O-])OP(=O)([O-])OC[C@H]3O[C@@H](N4C=NC5=C4N=CN=C5N)[C@H](O)[C@@H]3O)[C@@H](O)[C@H]2O)C=CC1
- H(+) (MNXM1; mnx:PROTON), H, charge 1, SMILES [H+]
- O2 (MNXM735438; chebi:15379), O2, charge 0, SMILES O=O
- idramantone (MNXM11853; chebi:48581), C10H14O2, charge 0, SMILES O=C1C2CC3CC1CC(O)(C3)C2
- NAD(+) (MNXM8; chebi:57540), C21H26N7O14P2, charge -1, SMILES NC(=O)C1=CC=C[N+]([C@@H]2O[C@H](COP(=O)([O-])OP(=O)([O-])OC[C@H]3O[C@@H](N4C=NC5=C4N=CN=C5N)[C@H](O)[C@@H]3O)[C@@H](O)[C@H]2O)=C1
- H2O (WATER; mnx:WATER), H2O, charge 0, SMILES [H]O[H]
EC numbers: 1.14.-.-

The same reaction in each source database:
- ModelSEED rxn20720 (R421-RXN.c): NADH + O2 + H+ + 2-adamantanone = H2O + NAD + 5-hydroxyadamantan-2-one
